L-leucine biosynthesis in Dictyoglomus thermophilum (strain ATCC 35947 / DSM 3960 / H-6-12)

Class: Amino-acid biosynthesis

Sub-pathway: L-leucine from 3-methyl-2-oxobutanoate
Step 1 of 4: 2-isopropylmalate synthase, gene leuA (DICTH_1063), UniProt B5YEF4, EC 2.3.3.13
  3-methyl-2-oxobutanoate + acetyl-CoA + H2O = (2S)-2-isopropylmalate + CoA + H(+) [RHEA:21524]
  Cofactors: Mn(2+)
  Location: Cytoplasm
  Function: Catalyzes the condensation of the acetyl group of acetyl-CoA with 3-methyl-2-oxobutanoate (2-ketoisovalerate) to form 3-carboxy-3-hydroxy-4-methylpentanoate (2-isopropylmalate).
  Evidence for the pathway: by sequence model
